CTP biosynthesis via salvage pathway in Staphylococcus aureus (strain MSSA476)

Class: Pyrimidine metabolism

Sub-pathway: CTP from cytidine
Step 1 of 3: Uridine kinase, gene udk (SAS1547), UniProt Q6G8V8, EC 2.7.1.48
  uridine + ATP = UMP + ADP + H(+) [RHEA:16825]
  cytidine + ATP = CMP + ADP + H(+) [RHEA:24674]
  Location: Cytoplasm
  Evidence for the pathway: by sequence model
